Pathway figure: Biosynthetic pathway of TAG and glycerophospholipids
Paper: Glycerophosphate/Acylglycerophosphate Acyltransferases. Atsushi Yamashita, et al. Biology (Basel). 2014 Dec;3(4):801-830. PMC4280512, F1

Caption: (a) Biosynthetic pathway of TAG and glycerophospholipids. GPAT (i) and AGPAT (ii) are involved in the common biosynthetic pathway of TAG and glycerophospholipids. After the de novo synthesis of phospholipids, individual phospholipids are subjected to fatty acid remodeling. Acyl-CoA:lysophospholipid acyltransferase (iii) reactions are involved in the fatty acid remodeling pathways of glycerophospholipids. The reactions of GPAT/AGPAT and acyl-CoA:lysophospholipid acyltransferase are shown in (b) and (c).
